A compound

[Properties]
  Formula: C19H24N2O3
  Exact mass: 328.1787
  Mol weight: 328.40

Name of this compound: Compound V(S)
KEGG compound C06494
Also called: 5-(5-(4-(5-Hydro-4-methyl-2-oxazolyl)phenoxy)pentyl)-3-methylisoxazole

[Cross-references]
  PubChem: 8725
  ChEBI: 3847
  NIKKAJI: J2.762.284D
